Regulator: LRP2 (LDL receptor related protein 2)
Species: Homo sapiens
Database: CollecTRI2
Regulator class: candidate transcription cofactor
Content: signed links from curated resources and from text mining of abstracts (ExTRI2); counts in brackets are statements of an increase or a decrease

Activated targets (3):
- CLCN5 (Cl-/H+ antiporter 5): ExTRI2; PMID 35528850
- CD44 (CD44 molecule (IN blood group)): ExTRI2 (2 up, 0 down); PMID 30362534
- CLDN1 (claudin 1): ExTRI2; PMID 30362534

Repressed targets (2):
- CMIP (c-Maf inducing protein): ExTRI2; PMID 23302718
- CST3 (cystatin C): ExTRI2 (1 up, 1 down); PMID 28575050

Targets with no sign in the literature, given a positive sign by the database's default rules (3):
- LDLR (low density lipoprotein receptor): ExTRI2; PMID 8625526
- MMP2 (matrix metallopeptidase 2): ExTRI2; PMID 28659595
- SHH (sonic hedgehog signaling molecule): ExTRI2; PMID 16801528
